Delphinidin 3,3',5'-tri-O-glucoside
KEGG compound C08640

Properties:
- Formula: C33H41O22
- Exact mass: 789.2089
- Mol weight: 789.6654

Classification:
- Lipids > PK  Polyketides > PK12 Flavonoids > PK1201 Anthocyanidins
- Glycosides > O-glycosides > Anthocyanin glycosides > Glycosylated delphinidin

Cross-references:
- CAS: 132548-17-5
- PubChem: 10833
- ChEBI: 4383
- 3DMET: B02293
- NIKKAJI: J2.136.380D
